Reaction: (13Z)-docosenoyl-CoA + malonyl-CoA + H(+) = CO2 + 3-oxo-(15Z)-tetracosenoyl-CoA + CoA
Mass and charge balanced.
Compounds:
- (13Z)-docosenoyl-CoA (MNXM1103851; chebi:74068), C43H72N7O17P3S, charge -4, SMILES CCCCCCCC/C=C\CCCCCCCCCCCC(=O)SCCNC(=O)CCNC(=O)[C@H](O)C(C)(C)COP(=O)([O-])OP(=O)([O-])OC[C@H]1O[C@@H](N2C=NC3=C2N=CN=C3N)[C@H](O)[C@@H]1OP(=O)([O-])[O-]
- malonyl-CoA (MNXM1106093; chebi:57384), C24H33N7O19P3S, charge -5, SMILES CC(C)(COP(=O)([O-])OP(=O)([O-])OC[C@H]1O[C@@H](N2C=NC3=C2N=CN=C3N)[C@H](O)[C@@H]1OP(=O)([O-])[O-])[C@@H](O)C(=O)NCCC(=O)NCCSC(=O)CC(=O)[O-]
- H(+) (MNXM1; mnx:PROTON), H, charge 1, SMILES [H+]
- CO2 (MNXM13; chebi:16526), CO2, charge 0, SMILES O=C=O
- 3-oxo-(15Z)-tetracosenoyl-CoA (MNXM145943; chebi:74071), C45H74N7O18P3S, charge -4, SMILES CCCCCCCC/C=C\CCCCCCCCCCCC(=O)CC(=O)SCCNC(=O)CCNC(=O)[C@H](O)C(C)(C)COP(=O)([O-])OP(=O)([O-])OC[C@H]1O[C@@H](N2C=NC3=C2N=CN=C3N)[C@H](O)[C@@H]1OP(=O)([O-])[O-]
- CoA (MNXM727276; chebi:57287), C21H32N7O16P3S, charge -4, SMILES CC(C)(COP(=O)([O-])OP(=O)([O-])OC[C@H]1O[C@@H](N2C=NC3=C2N=CN=C3N)[C@H](O)[C@@H]1OP(=O)([O-])[O-])[C@@H](O)C(=O)NCCC(=O)NCCS

The same reaction in each source database:
- BiGG: CO2 CO2 + Coenzyme A + 3-oxo-cis-15-tetracosaenoyl-CoA = H+ + Malonyl CoA C24H33N7O19P3S + Cis-13-docosenoyl-CoA
- BiGG: Coenzyme A + CO2 CO2 + 3-oxo-cis-15-tetracosaenoyl-CoA = H+ + Cis-13-docosenoyl-CoA + Malonyl CoA C24H33N7O19P3S
- MetaCyc: malonyl-CoA + (13Z)-docosenoyl-CoA + H+ => (15Z)-3-oxotetracos-15-enoyl-CoA + CO2 + coenzyme A
- Rhea: (13Z)-docosenoyl-CoA + malonyl-CoA + H(+) = 3-oxo-(15Z)-tetracosenoyl-CoA + CO2 + CoA
- VMH: h + Malonyl-CoA + cis-13-docosenoyl-CoA => Carbon dioxide + Coenzyme A + 3-oxo-cis-15-tetracosaenoyl-CoA

Names: RE3226; very-long-chain 3-oxoacyl-CoA synthase
EC numbers: 2.3.1.199 (very-long-chain 3-oxoacyl-CoA synthase)
Source identifiers: BiGG RE3226C, BiGG RE3226R, MetaCyc RXN-20375, Rhea 36531, VMH RE3226C, VMH RE3226R
MetaNetX MNXR103832
